neoagarooctaose (cpd23884) in ModelSEED biochemistry

formula C48H74O37, charge 0, mass 1242.0; SMILES OC[C@H]1O[C@@H](O)[C@H](O)[C@@H](O[C@@H]2O[C@H]3CO[C@@H]([C@@H]2O)[C@@H]3O[C@@H]2O[C@H](CO)[C@H](O)[C@H](O[C@@H]3O[C@H]4CO[C@@H]([C@@H]3O)[C@@H]4O[C@@H]3O[C@H](CO)[C@H](O)[C@H](O[C@@H]4O[C@H]5CO[C@@H]([C@@H]4O)[C@@H]5O[C@@H]4O[C@H](CO)[C@H](O)[C@H](O[C@@H]5O[C@H]6CO[C@@H]([C@@H]5O)[C@@H]6O)[C@H]4O)[C@H]3O)[C@H]2O)[C@H]1O; InChIKey JRTINZGCDQSXMS-ORIZPBECSA-N

MetaCyc CPD-13449

Formed in:
- H2O [inside] + ATP [inside] + neoagarooctaose [outside] => ADP [inside] + Phosphate [inside] + H+ [inside] + neoagarooctaose [inside] (rxn18538, EC 3.6.3.18)